Relations of Homo sapiens TF in Comparative Toxicogenomics Database, through Pathway Commons
Pathway Commons computed the links between genes from records about chemicals. Many just mean that two genes share a chemical or a treatment in the cited papers.

TF catalyses a step that precedes the step catalysed by CP [PMID 2308257, 8782865, 11335103, 12572680, 16988841, 20655381]; FXN [PMID 2308257, 8782865, 11335103, 16988841, 17101455]; NQO1 [PMID 2308257, 8782865, 11335103, 16988841, 17178108].
TF changes the state of ALB [PMID 1375080, 2308257, 8782865, 14507469, 18225897]; APP [PMID 1375080, 2308257, 8782865, 11335103, 15993987, 16942756 and 1 more]; ARG1 [PMID 8782865, 15248756, 18802628]; ATXN3 [PMID 1375080, 2308257, 8782865, 17300980]; BAX [PMID 1375080, 31953414]; BBC3 [PMID 1375080, 18602874]; BID [PMID 16988841, 21194614, 24998637]; CASP3 [PMID 1375080, 2308257, 8782865, 11335103, 16988841, 24998637 and 4 more]; CASP9 [PMID 1375080, 8782865, 29115570, 31953414]; CDKN1A [PMID 1375080, 18602874]; CREBBP [PMID 1375080, 10593907]; CXCL8 [PMID 8782865, 19263519]; EGLN1 [PMID 2308257, 8782865, 11335103, 16649251, 16988841]; F8 [PMID 1375080, 2308257, 8782865, 15349964]; FEN1 [PMID 2308257, 8782865, 11335103, 16988841, 20622253]; FOS [PMID 8782865, 22561169]; FTH1 [PMID 2308257, 8782865, 11335103, 16988841, 17070541]; FTL [PMID 2308257, 8782865, 11335103, 12644586, 16988841]; FTMT [PMID 2308257, 8782865, 11335103, 12644586, 16988841]; FXN [PMID 2308257, 8782865, 11335103, 16911956, 16988841]; GUCY1A1 [PMID 8782865, 22171090]; GUCY1B1 [PMID 8782865, 22171090]; HBA1 [PMID 2308257, 8782865, 11335103, 16988841]; HBA2 [PMID 2308257, 8782865, 11335103, 16988841]; HDAC1 [PMID 8782865, 34800614].
TF changes the state of HDAC3 [PMID 8782865, 34800614]; HDAC8 [PMID 2308257, 8782865, 11335103, 16681389, 16988841]; IDH3A [PMID 8782865, 16737955]; IDH3G [PMID 8782865, 16737955]; IFNG [PMID 2308257, 8782865, 11335103, 15799959, 16988841]; IL1B [PMID 1375080, 8968517]; IL6 [PMID 1375080, 8782865, 10619928, 19263519]; INS [PMID 8782865, 31555879]; ITIH1 [PMID 8782865, 16768462]; ITIH2 [PMID 8782865, 16768462]; JUN [PMID 1375080, 8782865, 10593907, 22561169]; KLK1 [PMID 1375080, 2308257, 8782865, 15558947]; NEIL1 [PMID 2308257, 8782865, 11335103, 16988841, 20622253]; NEIL2 [PMID 2308257, 8782865, 11335103, 16988841, 20622253]; PARP1 [PMID 1375080, 2308257, 8782865, 11335103, 16988841, 29115570 and 1 more]; POLB [PMID 2308257, 8782865, 11335103, 16988841, 20622253]; PRKCD [PMID 8782865]; PRL [PMID 6197504, 8782865]; PRLR [PMID 6197504, 8782865]; PTH [PMID 10978387]; PTK2 [PMID 8782865, 11933051, 16988841, 21194614, 21985864, 22427945 and 5 more]; RELA [PMID 1375080, 10593907]; SLC1A2 [PMID 8782865, 34800614]; SLC40A1 [PMID 2308257, 8782865, 11335103, 16988841, 20655381]; SNCA [PMID 8782865, 25416158].
TF changes the state of TAB1 [PMID 8782865, 16879102]; TFRC [PMID 18225897]; TGFB1 [PMID 1375080, 8968517]; TNF [PMID 1375080, 8782865, 8968517, 34310962]; TNFAIP6 [PMID 8782865, 16768462]; TP53 [PMID 1375080, 18602874]; VEGFA [PMID 1375080, 2308257, 8782865, 32437896]; YY1 [PMID 8782865, 34800614].
TF controls expression of ACACA [PMID 33476690]; ADIPOQ [PMID 33476690]; CEBPA [PMID 33476690]; CIDEA [PMID 34323617]; CIDEC [PMID 34323617]; FABP4 [PMID 33476690]; FASN [PMID 33476690]; IL10 [PMID 33476690]; IL17A [PMID 33476690]; IL1B [PMID 33476690]; NFE2L2 [PMID 33476690]; NFKBIA [PMID 33476690]; PPARA [PMID 33476690]; PPARD [PMID 33476690]; PPARG [PMID 33476690]; PPARGC1A [PMID 33476690]; SDHA [PMID 34323617]; SREBF1 [PMID 33476690]; TGFB1 [PMID 33476690]; UCP1 [PMID 33476690].
TF controls production of NADP [PMID 24998637].
TF has its expression controlled by BMP4 [PMID 34480604]; EGF [PMID 34480604]; FGF1 [PMID 34480604]; FGF2 [PMID 34480604, 37664457]; FGF9 [PMID 34480604]; HGF [PMID 34480604]; INHBA [PMID 34480604]; INS [PMID 28628672]; TGFB1; TNF; WNT3A [PMID 34480604].
TF has its state changed by ABCB1 [PMID 10798623, 15703452, 15861398, 21792595, 23896426, 25728017 and 1 more]; ABCG2 [PMID 19232821, 23896426, 37660740]; AKR1B1 [PMID 37257577]; ALAD [PMID 10798623, 15703452, 16341691, 19515364, 20510440, 21792595 and 4 more]; ALDH2 [PMID 15703452, 21792595, 23896426, 28212632]; ATOX1 [PMID 14534351, 15359738, 21429825, 21792595, 23896426, 32278528]; ATP7A [PMID 11350187, 14534351, 14985339, 15359738, 15467011, 15923132 and 9 more]; ATP7B [PMID 14534351, 15359738, 16549536, 21429825, 21792595, 23896426 and 3 more]; B2M [PMID 2039817, 8782865, 11193083, 15214510, 16564538, 16631400 and 8 more]; BACH1 [PMID 15703452, 21792595, 23896426, 36096218]; CA1 [PMID 17034863, 23720494, 23896426]; CLDN3 [PMID 14534351, 15359738, 21429825, 21792595, 23053666, 23896426]; CLDN4 [PMID 14534351, 15359738, 21429825, 21792595, 23053666, 23896426]; CP [PMID 2039817, 2154449, 8782865, 11193083, 15214510, 16274220 and 10 more]; CYP2A6 [PMID 36372912]; CYP2B6 [PMID 18930948, 20709133, 22281205]; CYP3A4 [PMID 18930948, 20709133]; EGF [PMID 1502195, 17034863, 23896426]; ESR1 [PMID 23896426, 31689473]; F2 [PMID 2125206, 8782865, 18546093]; FTH1 [PMID 2039817, 8782865, 11193083, 15214510, 16564538, 16631400 and 7 more]; FTL [PMID 2039817, 8782865, 11193083, 15214510, 16564538, 16631400 and 8 more]; FTMT [PMID 2039817, 8782865, 11193083, 15214510, 16564538, 16631400 and 8 more]; FXN [PMID 2039817, 8782865, 11193083, 15214510, 16120311, 16564538 and 8 more]; GCLC [PMID 10798623, 19515364, 23896426].
TF has its state changed by GCLM [PMID 10798623, 15703452, 18560528, 21792595, 21925580, 23896426 and 1 more]; GSS [PMID 10798623, 21967774]; GSTA1 [PMID 10798623, 19515364]; GSTM1 [PMID 10798623, 19515364, 25728017]; GSTP1 [PMID 10798623, 18560528, 19515364, 21967774]; GSTT1 [PMID 10798623, 15703452, 19515364, 21792595, 21967774, 23896426 and 1 more]; HAMP [PMID 2039817, 8782865, 11193083, 15214510, 16460831, 16564538 and 9 more]; HECTD4 [PMID 15703452, 21792595, 23896426, 28212632]; HFE [PMID 2039817, 8782865, 10085150, 11193083, 12393473, 15214510 and 15 more]; HMOX1 [PMID 2039817, 8782865, 11193083, 15214510, 15602829, 16564538 and 9 more]; HSPA1B [PMID 16513158, 17034863, 23896426]; IFNA1 [PMID 16005709, 17034863, 23896426]; IFNA13 [PMID 16005709, 17034863, 23896426]; IFNG [PMID 17034863, 19306086, 23896426]; IL1A [PMID 1502195, 9278552, 17034863, 23896426]; IL1B [PMID 1502195, 17034863, 23896426]; IL6 [PMID 8782865, 16513158, 17034863, 18546093, 20471814, 21333594 and 2 more]; LEP [PMID 8782865, 10965932, 17034863, 18546093, 23896426]; MCOLN1 [PMID 17034863, 20864526, 23896426]; MIR182 [PMID 17034863, 22045813, 23896426]; MIR183 [PMID 17034863, 22045813, 23896426]; MIR96 [PMID 17034863, 22045813, 23896426]; MT1A [PMID 10798623, 19515364, 22233731, 22995156, 23896426]; MT1M [PMID 10798623, 22233731]; MT2A [PMID 2039817, 8782865, 10798623, 11193083, 15214510, 15703452 and 15 more].
TF has its state changed by MT4 [PMID 10798623, 19515364]; MTHFR [PMID 14534351, 15359738, 21429825, 21792595, 23896426, 24583748]; MYL2 [PMID 15703452, 21792595, 23896426, 28212632]; NBDY [PMID 17034863, 23720494, 23896426]; NGB [PMID 2039817, 8782865, 11193083, 15214510, 16564538, 16631400 and 10 more]; PPCDC [PMID 17034863, 23720494, 23896426]; PSEN1 [PMID 17034863, 21239495, 23896426]; SCO1 [PMID 14534351, 15359738, 21429825, 21563821, 21792595, 23896426]; SCO2 [PMID 14534351, 15359738, 21429825, 21563821, 21792595, 23345593 and 1 more]; SELENBP1 [PMID 14534351, 15359738, 21429825, 21792595, 23720494, 23896426]; SELENOP [PMID 10798623, 21967774]; SLC11A2 [PMID 2039817, 8782865, 10798623, 11193083, 12220667, 12388109 and 25 more]; SLC13A2 [PMID 1375080, 12826022]; SLC13A5 [PMID 1375080, 30054523]; SLC22A4 [PMID 37453608]; SLC22A5 [PMID 37453608]; SLC22A8 [PMID 10798623, 32946573]; SLC29A4 [PMID 37453608]; SLC30A1 [PMID 17034863, 18615482, 23896426]; SLC30A10 [PMID 8782865, 18546093, 22926781, 24576911, 26628504, 28860195]; SLC30A2 [PMID 17034863, 17065149, 17126599, 17349999, 19494234, 19496757 and 1 more]; SLC30A3 [PMID 17034863, 17349999, 23896426]; SLC30A5 [PMID 17034863, 17234632, 23896426]; SLC30A8 [PMID 16984975, 17034863, 23896426]; SLC31A1 [PMID 14534351, 15359738, 16773208, 21429825, 21792595, 23896426 and 2 more].
TF has its state changed by SLC31A2 [PMID 14534351, 15359738, 21429825, 21792595, 23896426, 24522273]; SLC39A1 [PMID 11301334, 12888280, 14525987, 15322118, 17034863, 17126599 and 2 more]; SLC39A14 [PMID 8782865, 18546093, 23896426, 24576911, 28860195, 28904291]; SLC39A4 [PMID 12801924, 14709598, 15322118, 17034863, 17126599, 17202136 and 1 more]; SLC39A6 [PMID 12839489, 17034863, 17126599, 18272141, 23896426]; SLC39A8 [PMID 2039817, 8782865, 11193083, 15214510, 16564538, 16631400 and 14 more]; SLC3A2 [PMID 10798623, 28786956]; SLC40A1 [PMID 2154449, 8782865, 16274220, 16793765, 18546093, 22178646]; SLC47A1 [PMID 23896426, 27871888]; SLC47A2 [PMID 23896426, 27871888]; SLC4A7 [PMID 15703452, 17687451, 21792595, 23896426]; SLC8A1 [PMID 10329968, 23896426]; SLC9A1; SMIM1 [PMID 14534351, 15359738, 21429825, 21792595, 23720494, 23896426]; SOD1 [PMID 2039817, 8782865, 11193083, 15214510, 16272461, 16564538 and 8 more]; SOD2 [PMID 2039817, 8782865, 11193083, 15214510, 16564538, 16631400 and 8 more]; STIM1 [PMID 15703452, 21792595, 23896426, 24953315]; TFRC [PMID 2039817, 8782865, 11193083, 15214510, 16564538, 16631400 and 11 more]; TMPRSS6 [PMID 2039817, 8782865, 11193083, 15214510, 16564538, 16631400 and 9 more]; TNF [PMID 2039817, 7532385, 8782865, 11193083, 15214510, 16513158 and 14 more]; TRPC1 [PMID 15703452, 21792595, 23896426, 24953315]; TRPM7 [PMID 17034863, 23896426, 30770447, 32080757]; TRPV5 [PMID 17034863, 23896426, 23968883]; TRPV6 [PMID 8782865, 17034863, 18546093, 21146870, 23896426, 23968883]; VDR [PMID 10798623, 15703452, 19515364, 20692022, 21792595, 23433214 and 2 more].
TF is affected by (R,R,R)-alpha-tocopherol [PMID 36372912]; 2,3,7,8-tetrachlorodibenzodioxine [PMID 15703262, 16497791, 21998131]; 3-isobutyl-1-methyl-7H-xanthine [PMID 28628672]; Aflatoxin B2 alpha [PMID 30157460]; Aluminum [PMID 2039817]; Bisphenol B [PMID 34186270]; CGP 52608 [PMID 28238834]; CH-223191 [PMID 35412187]; CHIR 99021 [PMID 34480604]; Copper; FREE Fe; Iron; L-ascorbic acid [PMID 17639512, 34480604]; L-ascorbic acid 2-phosphate [PMID 34480604]; LY294002 [PMID 19238537]; Licochalcone B [PMID 33647349]; Manganese; Mercury [PMID 10798623]; N-Nitrosopyrrolidine [PMID 32234424]; Nicotine [PMID 36372912]; O-methyleugenol [PMID 32234424]; Resveratrol [PMID 16507316, 24802182]; Rhapontigenin [PMID 16507316]; Rosiglitazone [PMID 19556978]; Rosmarinic Acid [PMID 33476690].
TF is affected by Soman; T-2 toxin [PMID 34581912]; XAV939 [PMID 34480604]; Zinc deficiency; acetylsalicylic acid [PMID 17303692]; acrylamide [PMID 32763439]; aflatoxin B1 [PMID 20106945, 22100608, 27153756, 30157460, 34116104]; alcohol [PMID 24025710]; aldehyde [PMID 25014914]; amiodarone [PMID 36586010]; arotinoid acid [PMID 34480604]; asbestos [PMID 22076105]; benzo[a]pyrene [PMID 17690111, 26238291, 27901495, 32234424, 33278487]; benzo[a]pyrene diol epoxide I [PMID 26238291]; benzo[b]fluoranthene [PMID 17690111]; benzo[e]pyrene [PMID 30157460]; bis(2-ethylhexyl) phthalate [PMID 31163220]; bisphenol A [PMID 21574817, 30903817, 32145629, 33376534, 34186270, 37567409 and 1 more]; bisphenol F [PMID 34186270]; busulfan [PMID 12966370, 22286157]; butanal [PMID 26079696]; cadmium atom [PMID 36602393]; chlorpromazine [PMID 12501239]; chromium atom; cisplatin.
TF is affected by citric acid [PMID 1375080]; clofibrate [PMID 131008]; cobalt dichloride [PMID 11335103]; cocaine [PMID 16076954, 18357522]; copper(I) chloride [PMID 11335103]; copper(II) sulfate [PMID 19549813]; cortisol [PMID 34480604]; curcumin [PMID 15713895]; cyclosporin A [PMID 20106945, 21163907, 25562108]; deferiprone [PMID 9763218]; deoxynivalenol [PMID 28865950, 28935499]; dexamethasone [PMID 28628672]; diacetylmonoxime [PMID 16563724]; dibenzo[a,l]pyrene [PMID 17690111]; dichlorvos; dicrotophos [PMID 28302478]; diiodine [PMID 16772442]; diisopropyl fluorophosphate; doxorubicin; ethanol [PMID 31059573]; ferric ammonium citrate [PMID 11335103]; ferric pyrophosphate [PMID 16772442]; gallium atom; glycerol [PMID 36372912]; hydrogen peroxide [PMID 20044591].
TF is affected by indometacin [PMID 28628672]; iron trichloride [PMID 11335103]; iron(2+) sulfate (anhydrous) [PMID 11335103]; iron(III) citrate [PMID 24025710]; lead(0); lipopolysaccharide; methapyrilene [PMID 28935588, 30157460]; nickel atom [PMID 24768652, 25583101]; okadaic acid [PMID 16563724]; orlistat [PMID 33476690]; paracetamol [PMID 21163907, 21420995, 29067470, 33387578]; pentanal [PMID 26079696]; perfluorobutyric acid [PMID 36251517]; perfluorooctanoic acid [PMID 26879310, 36214631, 36251517]; poly(ethylene glycol) [PMID 24888373]; polysaccharide [PMID 21792595]; prednisolone [PMID 3404815]; propanal [PMID 26079696]; propane-1,2-diol [PMID 36372912]; quercetin [PMID 16507316, 17639512]; sarin; silicon dioxide [PMID 25895662]; simvastatin [PMID 12753293]; sodium arsenite [PMID 29301061, 32844245]; splitomicin [PMID 20978007].
TF is affected by tetrachloromethane [PMID 11566570]; titanium atom; uranium atom; valproic acid [PMID 25979313, 27188386]; vorinostat [PMID 27188386]; zearalenone [PMID 28865950, 28935499]; zinc dichloride [PMID 11335103, 18947441].
TF is in a complex with CP; HNF4A; RORA; TFRC [PMID 14980223].